MNXR167365: reaction in the MetaNetX namespace

Reaction: acetyl-CoA + 1-O-hexadecyl-sn-glycero-3-phosphocholine = CoA + 1-O-hexadecyl-2-acetyl-sn-glycero-3-phosphocholine
Mass and charge balanced.
Compounds:
- acetyl-CoA (MNXM1104266; chebi:57288), C23H34N7O17P3S, charge -4, SMILES CC(=O)SCCNC(=O)CCNC(=O)[C@H](O)C(C)(C)COP(=O)([O-])OP(=O)([O-])OC[C@H]1O[C@@H](N2C=NC3=C2N=CN=C3N)[C@H](O)[C@@H]1OP(=O)([O-])[O-]
- 1-O-hexadecyl-sn-glycero-3-phosphocholine (MNXM60417; chebi:64496), C24H52NO6P, charge 0, SMILES CCCCCCCCCCCCCCCCOC[C@@H](O)COP(=O)([O-])OCC[N+](C)(C)C
- CoA (MNXM727276; chebi:57287), C21H32N7O16P3S, charge -4, SMILES CC(C)(COP(=O)([O-])OP(=O)([O-])OC[C@H]1O[C@@H](N2C=NC3=C2N=CN=C3N)[C@H](O)[C@@H]1OP(=O)([O-])[O-])[C@@H](O)C(=O)NCCC(=O)NCCS
- 1-O-hexadecyl-2-acetyl-sn-glycero-3-phosphocholine (MNXM732195; chebi:44811), C26H54NO7P, charge 0, SMILES CCCCCCCCCCCCCCCCOC[C@H](COP(=O)([O-])OCC[N+](C)(C)C)OC(C)=O

The same reaction in each source database:
- Rhea 37719: 1-O-hexadecyl-sn-glycero-3-phosphocholine + acetyl-CoA = 1-O-hexadecyl-2-acetyl-sn-glycero-3-phosphocholine + CoA
